Crp regulon
Bacteroides thetaiotaomicron VPI-5482, RegPrecise 3

Regulator family: CRP
Regulator locus tag: BT4338
Regulog: Crp - Bacteroidaceae
Regulator type: Transcription factor
Regulation mode: activator
Size: 39 genes in 13 operons
Method: comparative genomics reconstruction; positions are relative to the first gene's start codon

Regulated operons:
- uxuR-uxuB-uxuA. Site: TCTTATGTTTAACAACATACGT at -207 (score 5.1). Genes: uxuR (BT1434): Predicted transcriptional regulator for glucuronate catabolism, LacI family; uxuB (BT1433): D-mannonate oxidoreductase (EC 1.1.1.57); uxuA (BT1432): Mannonate dehydratase (EC 4.2.1.8).
- crp-hex. Site: TTTTGTGCTGTATAACACAGTT at -33 (score 4.8). Genes: crp (BT4338): transcriptional regulator, Crp/Fnr family; hex (BT4337): Beta-hexosaminidase (EC 3.2.1.52).
- sbp_Crp-1-susC_Crp-1-susD_Crp-1-BT4083-BT4084. Site: TTATATGTTATAGAATATAAAA at -168 (score 5.7). Genes: sbp_Crp-1 (BT4080): Six-beta-propeller protein, cell surface exposed, putatively involved in polysaccharides binding; susC_Crp-1 (BT4081): TonB-dependent outer membrane transporter of oligosaccharides; susD_Crp-1 (BT4082): Outer membrane polysaccharide binding protein for oligosaccharides; BT4083: hypothetical protein; BT4084: Glycosyl hydrolase family 43, five-bladed beta-propellor domain.
- COG3533. Site: GTATGTGTTTTACAACATACAG at -111 (score 4.8). Genes: COG3533 (BT2097): Six-hairpin glycosidase-like, COG3533 family.
- BT1272. Site: CTGTATGTTGTAAAACACATAC at -77 (score 4.8). Genes: BT1272 (BT2096): Transcriptional regulator, GntR family.
- BT2178. Site: TTTTATGCTATAAAACATATCG at -135 (score 5.4). Genes: BT2178: hypothetical protein.
- xylR-xylB-xylA-xylE. Site: AACAATGTTTTATAGCATGTCA at -81 (score 4.2). Genes: xylR (BT0791): Predicted regulator of xylose utilization, NrtR family; xylB (BT0792): Xylulose kinase (EC 2.7.1.17); xylA (BT0793): Xylose isomerase (EC 5.3.1.5); xylE (BT0794): D-xylose proton-symporter XylE.
- araM-araP-araR-araD-BT0352-araA-araB. Site: TTTTATGTTGCACAACATATAA at -105 (score 6.2). Genes: araM (BT0356): Aldose 1-epimerase (EC 5.1.3.3), L-arabinose mutarotase; araP (BT0355): Predicted sodium-dependent arabinose transporter; araR (BT0354): Predicted transcriptional regulator for arabinose utilization, NrtR family; araD (BT0353): L-ribulose-5-phosphate 4-epimerase (EC 5.1.3.4); BT0352: hypothetical protein; araA (BT0351): L-arabinose isomerase (EC 5.3.1.4); araB (BT0350): Ribulokinase (EC 2.7.1.16).
- nupG. Site: CATTATGTTCTATAACATAAAA at -271 (score 5.7). Genes: nupG (BT4330): Nucleoside permease NupG.
- PF01694-PF01694-PF03372-PF01432-secDF. Sites: ATATATGTTACACAAAAGATTT at -192 (score 4.9); TTCCATGCTTTAAAACAGAATT at -69 (score 5). Genes: PF01694 (BT2831): Peptidase S54, rhomboid domain; PF01694 (BT2832): Peptidase S54, rhomboid domain; PF03372 (BT2833): Endonuclease/exonuclease/phosphatase; PF01432 (BT2834): Peptidase M3A/M3B, thimet/oligopeptidase F; secDF (BT2835): Preprotein translocase subunits SecD-SecF.
- serB. Site: TTTTATGTTATTTAGCATAAAA at -67 (score 6.3). Genes: serB (BT0832): Phosphoserine phosphatase (EC 3.1.3.3).
- fucR-fucI-fucA-fucK-fucU-fucP. Site: TTTCCTGCTATAGAACATATTA at -100 (score 5.5). Genes: fucR (BT1272): Transcriptional regulator of fucose utilization, GntR family; fucI (BT1273): L-fucose isomerase (EC 5.3.1.25); fucA (BT1274): L-fuculose phosphate aldolase (EC 4.1.2.17); fucK (BT1275): L-fuculokinase (EC 2.7.1.51); fucU (BT1276): Possible alternative L-fucose mutarotase; fucP (BT1277): L-fucose permease.
- pflB-pflA. Site: TTTTATGTTGAAAAGCATAAAA at -114 (score 6.1). Genes: pflB (BT4738): Pyruvate formate-lyase (EC 2.3.1.54); pflA (BT4737): Pyruvate formate-lyase activating enzyme (EC 1.97.1.4).
